Organism: Staphylococcus aureus subsp. aureus USA300_TCH1516
Source: Abasy Atlas

Targets (7):
- USA300HOU_2667, intercellular adhesion protein D
- USA300HOU_2666, N-glycosyltransferase PgaC
- USA300HOU_2669, intercellular adhesion protein C
- USA300HOU_2668, intercellular adhesion protein B
- Sauraur_010100014797, intercellular adhesion protein D
- Sauraur_010100014782, intercellular adhesion protein C
- Sauraur_010100014802, N-glycosyltransferase PgaC

Regulon: USA300HOU_2665 regulon
